Reaction: 7-aminomethyl-7-deazaguanosine34 in tRNA + guanine = trnagua + 6-carboxy-5,6,7,8-tetrahydropterin
Not balanced or not checked.
Compounds:
- 7-aminomethyl-7-deazaguanosine34 in tRNA (MNXM1092009; biggM:7am7dgtrna)
- guanine (MNXM733114; chebi:16235), C5H5N5O, charge 0, SMILES NC1=NC2=C(N=CN2)C(=O)N1
- trnagua (MNXM1094312; biggM:trnagua)
- 6-carboxy-5,6,7,8-tetrahydropterin (MNXM3194; chebi:61032), C7H8N5O3, charge -1, SMILES NC1=NC2=C(NC(C(=O)[O-])CN2)C(=O)N1

The same reaction in each source database:
- BiGG: Guanine + 7-aminomethyl-7-deazaguanosine34 in tRNA = 6-carboxy-5,6,7,8-tetrahydropterin + trnagua

Names: TRNA-guanine transglycosylase

Source identifiers: BiGG TRNAGTG
MetaNetX MNXR163037
